Caption: Maize branch pathways from GA12: right vertical row, the early 13-hydroxylation branch pathway; left vertical row, the presumptive non-early 3,13-hydroxylation branch pathway. All of the GAs are endogenous to maize except 2,3-dehydroGA9, shown in brackets. ➞, Steps established in this paper; →, steps previously established; - - ➛, steps tested, not observed.
Paper: Gibberellin Biosynthesis in Maize. Metabolic Studies with GA15, GA24, GA25, GA7, and 2,3-Dehydro-GA9. Gordon Davis, et al. Plant Physiol. 1999 Nov;121(3):1037-1045. PMC59468, F1
Pathway figure: Maize branch pathways from GA12: right vertical row, the early 13-hydroxylation branch pathway; left vertical row, the presumptive non-early 3,13-hydroxylation branch pathway
